Kinetic measurements of one enzymatic reaction
Medicago sativa: naringenin-chalcone synthase (EC 2.3.1.74), CHS2 (P30074). Source: Expanding the biosynthetic repertoire of plant type III polyketide synthases by altering starter molecule specificity (PMID 11959984).
  - forward direction; recombinant; pH 7, 25 °C; kcat 0.003167 s^-1, concentration(Malonyl-CoA) 0.0005 M, kcat/Km(Acetyl-CoA) 376 M^-1 s^-1, concentration(Acetyl-CoA) 5e-07 to 0.00018 M, Km(Acetyl-CoA) 8.4e-06 M
  - forward direction
Mycobacterium tuberculosis: Acyltransferases (EC 2.3.1), pks18 (P9WPF1). Source: A new family of type III polyketide synthases in Mycobacterium tuberculosis (PMID 12941968).
  - forward direction; recombinant; pH 7.5, 30 °C; kcat 0.00075 s^-1, concentration(Acetyl-CoA) 5e-07 to 0.0002 M, Km(Acetyl-CoA) 4.92e-05 M, concentration(Malonyl-CoA) 0.0001 M, concentration(unknown compound) 0.6 mg/ml, kcat/Km(Acetyl-CoA) 15.2 M^-1 s^-1
Rattus norvegicus: [acyl-carrier-protein] S-malonyltransferase (EC 2.3.1.39), Fasn (P12785). Source: Characterization of the inactivation of rat fatty acid synthase by C75: Inhibition of partial reactions and protection by substrates (PMID 15715522).
  - forward direction; inhibited by C75; concentration(C75) 0.001 M, concentration(Malonyl-CoA) 2e-05 M, Kd(Malonyl-CoA) 4.5e-06 M, Kd(Acetyl-CoA) 2.8e-06 M, concentration(Enzyme) 0.21 mg/ml, concentration(Acetyl-CoA) 4e-05 M

Reaction: Acetyl-CoA + 2 Malonyl-CoA <-> 3 Coenzyme A + 2 CO2 + Triacetate lactone (SABIO-RK)